Threonine and Lysine Metabolism in Escherichia coli O157:H7 str. Sakai
Subsystem of iECs_1301, a genome-scale metabolic model of Escherichia coli O157:H7 str. Sakai. It holds 19 reactions and 19 genes.

- L-Allo-threonine + NADP+ ⇌ L-2-Amino-3-oxobutanoate + H+ + NADPH in the cytosol. L-allo-threonine dehydrogenase (EC 1.1.1.381), encoded by ECs2148. Rhea 30057, 30058; KEGG R10851; MetaNetX MNXR96121.
- L-2-Amino-3-oxobutanoate + H+ → Aminoacetone + CO2 in the cytosol. L-2-amino-3-oxobutanoate decarboxylation (spontaneous) (EC 1.1.1.381), spontaneous (no gene). Rhea 25654, 25655; KEGG R03758; MetaNetX MNXR95851.
- Aminoacetone + H+ + NADH ⇌ 1-Aminopropan-2-ol + NAD+ in the cytosol. Aminopropanol dehydrogenase reversible (EC 2.3.1.37, 1.1.1.75), encoded by ECs4874. Rhea 16520, 16519; KEGG R03759; MetaNetX MNXR95894.
- L-Aspartate + ATP ⇌ 4-Phospho-L-aspartate + ADP in the cytosol. Aspartate kinase (EC 2.7.2.4), encoded by ECs0002 or ECs4869 or ECs5007. Rhea 23779, 23777; KEGG R00480; MetaNetX MNXR96085.
- L-Aspartate 4-semialdehyde + NADP+ + Phosphate ⇌ 4-Phospho-L-aspartate + H+ + NADPH in the cytosol. Aspartate-semialdehyde dehydrogenase (EC 1.2.1.11), encoded by ECs4278. Rhea 24285, 24284; KEGG R02291; MetaNetX MNXR96039.
- L-Homoserine + NADP+ ⇌ L-Aspartate 4-semialdehyde + H+ + NADPH in the cytosol. Homoserine dehydrogenase (NADPH) (EC 1.1.1.3), encoded by ECs4869 or ECs0002. Rhea 15761, 15764; KEGG R01775; MetaNetX MNXR100734.
- L-Aspartate 4-semialdehyde + Pyruvate → 2,3-Dihydrodipicolinate + 2 H2O + H+ in the cytosol. Dihydrodipicolinate synthase, encoded by ECs3340. Rhea 14846, 14848; MetaNetX MNXR125801.
- 2,3-Dihydrodipicolinate + H+ + NADPH → NADP+ + 2,3,4,5-Tetrahydrodipicolinate in the cytosol. Dihydrodipicolinate reductase (NADPH) (EC 1.3.1.26), encoded by ECs0034. MetaNetX MNXR134418.
- H2O + Succinyl-CoA + 2,3,4,5-Tetrahydrodipicolinate → CoA + N-Succinyl-2-L-amino-6-oxoheptanedioate in the cytosol. Tetrahydrodipicolinate succinylase (EC 2.3.1.117), encoded by ECs0168. Rhea 17325, 17327; KEGG R04365; MetaNetX MNXR104806.
- 2-Oxoglutarate + N-Succinyl-LL-2,6-diaminoheptanedioate ⇌ L-Glutamate + N-Succinyl-2-L-amino-6-oxoheptanedioate in the cytosol. Succinyldiaminopimelate transaminase (EC 2.6.1.17), encoded by ECs4210. Rhea 11960, 11961; KEGG R04475; MetaNetX MNXR104301.
- ATP + L-Homoserine → ADP + H+ + O-Phospho-L-homoserine in the cytosol. Homoserine kinase (EC 2.7.1.39), encoded by ECs0003. Rhea 13985, 13987; KEGG R01771; MetaNetX MNXR100737.
- H2O + O-Phospho-L-homoserine → Phosphate + L-Threonine in the cytosol. Threonine synthase (EC 4.2.3.1), encoded by ECs0004. Rhea 10842, 10841; KEGG R01466; MetaNetX MNXR104846.
- L-Threonine → Acetaldehyde + Glycine in the cytosol. Threonine aldolase (EC 4.1.2.5, 4.1.2.48), encoded by ECs3417 or ECs0956. Rhea 19625, 19626; KEGG R00751; MetaNetX MNXR104833.
- H2O + L-Threonine O-3-phosphate → Phosphate + L-Threonine in the periplasm. Phospho-L-threonine phosphatase (periplasmic) (EC 3.1.3), encoded by ECs5037. Rhea 30582, 30580; MetaNetX MNXR103332.
- H2O + N-Succinyl-LL-2,6-diaminoheptanedioate → LL-2,6-Diaminoheptanedioate + Succinate in the cytosol. Succinyl-diaminopimelate desuccinylase (EC 3.5.1.18), encoded by ECs3334. Rhea 22611, 22608; KEGG R02734; MetaNetX MNXR104300.
- LL-2,6-Diaminoheptanedioate ⇌ Meso-2,6-Diaminoheptanedioate in the cytosol. Diaminopimelate epimerase (EC 5.1.1.7), encoded by ECs4739. Rhea 15396, 15395; KEGG R02735; MetaNetX MNXR97143.
- Meso-2,6-Diaminoheptanedioate + H+ → CO2 + L-Lysine in the cytosol. Diaminopimelate decarboxylase (EC 4.1.1.20), encoded by ECs3695. Rhea 15101, 15104; KEGG R00451; MetaNetX MNXR97141.
- H+ + L-Lysine → 1,5-Diaminopentane + CO2 in the cytosol. Lysine decarboxylase (EC 4.1.1.18), encoded by ECs0188. Rhea 22353, 22354; KEGG R00462; MetaNetX MNXR101256.
- L-Allo-threonine → Acetaldehyde + Glycine in the cytosol. L-allo-Threonine Aldolase, encoded by ECs3417 or ECs0956.

Genes: ECs4874, ECs2148, ECs4278, ECs3695, ECs4739, ECs0002, ECs4869, ECs5007, ECs0034, ECs3340, ECs0003, ECs0188, ECs5037, ECs3334, ECs4210, ECs3417, ECs0956, ECs0004, ECs0168